MetaCyc pathway: mucin core 3 and core 4 O-glycosylation

4 reactions in ModelSEED biochemistry, ordered through shared intermediates.

1. rxn17596 | polypeptide-N-acetylgalactosamine transferase | UDP-N-acetyl-D-galactosamine + POLYPEPTIDE <=> UDP + N-ACETYL-D-GALACTOSAMINYL-POLYPEPTIDE | EC 2.4.1.41
2. rxn46860 | unnamed reaction | UDP-GalNAc + Glycoprotein-L-serine-or-L-threonine <=> UDP + H+ + D-Gal-NAc--Glycoproteins | EC 2.4.1.41
3. rxn17527 | O-glycosyl-oligosaccharide-glycoprotein N-acetylglucosaminyltransferase III | UDP-N-acetylglucosamine + D-Gal-NAc--Glycoproteins <=> UDP + H+ + GLUCOSAMINYL-13-N-ETCETERA-GALACTOSAMINY | EC 2.4.1.147
4. rxn17528 | O-glycosyl-oligosaccharide-glycoprotein N-acetylglucosaminyltransferase IV | UDP-N-acetylglucosamine + GLUCOSAMINYL-13-N-ETCETERA-GALACTOSAMINY <=> UDP + H+ + GLUCOSAMINYL-16-ETCETERA-GALACTOSAMINYL- | EC 2.4.1.148

Classes: Protein Glycosylation; Protein Modification; Glycan Biosynthesis; Macromolecule Modification; Glycan Pathways; Carbohydrate Biosynthesis